Increased, Male Biased Sex Ratio
Key event 1791, AOP-Wiki

Level of organisation: Population
Component: process male sex differentiation (GO:0046661), object population of organisms (PCO:0000001), action increased
Upstream events: Inhibition, Aromatase; Increased, Differentiation to Testis; Agonism, Androgen receptor
Downstream events: Decrease, Population growth rate
Life stages: Adults (high)
Sex: Male (high)

Part of:
- Aromatase inhibition leads to male-biased sex ratio via impacts on gonad differentiation (AOP 346, as key event)
- Androgen receptor agonism leading to male-biased sex ratio (AOP 376, as key event)

How it works:
Sex ratio is the ratio of males to females in a population. A male-biased sex ratio for a given species is defined as a significant increase in the number of males, relative to the average ratio found in most populations of that species.
While simple in concept, the “normal” sex ratio for a given species can be challenging to define.
- In organisms with genetic sex determination (GSD) such as mammals and birds, as well as many poikilothermic vertebrates, the male to female ratio often is 1:1. In these instances it is easy to define a deviation from normal in terms of either a relatively greater number of males or females.
- When considering organisms with environmental sex determination (ESD), such as many reptiles and some amphibians and fish, deviations from a 1:1 relationship can and do occur that nonetheless may be normal in the context of the organism’s life history. For example, some reptile species have temperature-dependent sex determination where differentiation of developing organisms to males versus females predominates at different temperatures (Norris and Carr 2020).
- Further complicating a generalized definition of normal sex ratios are situations where sexual differentiation is determined by a combination of genetic and environmental variables, such is the case in many fish species.
Even in species potentially requiring fewer males than females to maintain a viable population, at some point a female-biased population could become problematic in terms of having an adequate number of males to fertilize eggs produced by females or, in the longer term, ensure a robust level of genetic diversity in a population. Further, in situations where a population is male-biased relative to conditions considered normal for a given species, overall productivity may be negatively impacted due to fewer females being available to produce eggs.
A variety of external factors can produce populations that would be characterized as abnormally male-biased based on analysis of phenotypic sex ratios (examples, not comprehensive):
- Differential mortality can occur in males versus females. This might include situations where predation or harvest techniques geared toward larger individuals, which could be either males or females depending upon species may effectively skew the apparent male to female ratio higher.
- Endocrine disruption during early development, most prominently, during gonadal differentiation. For example, in some fish species, exposure during gonadal differentiation to androgen receptor agonists or inhibitors of cytochrome P450 19a1 (aromatase), an enzyme involved in the synthesis of 17β-estradiol, can caused male-biased populations (Delbes et al. 2022).

How it is measured or detected:
Fundamentally, determination of sex ratio (and consequently male-biased sex ratio) is based on counts of the number of males and/or non males in a population, or some statistically representative sub-sample of a population.
- For mature animals that are sexually dimorphic, direct observation of phenotypic secondary sex characteristics is a common method for assessing sex ratios.
- In animals that are not sexually dimorphic or those in pubertal/juvenile stages examination of the gonad, either via gross observation or histological examination is required to determine phenotypic sex.
- There can be instances where gonads cannot be clearly identified histologically as either testis or ovary because cell types indicative of both are simultaneously present. This type of intersex condition has been observed in some amphibians and fish, and may require a third classification category (Abdul-moneim et al. 2015).
- For animals with GSD, genotyping or the use of genetic markers can also be employed to determine genotypic sex ratio. However, it is noted that there are cases where genotypic sex ratio and phenotypic sex ratio may not be equivalent.
Considerations when evaluating measurements of sex ratio:
- Care needs to be taken to collect an adequate number of animals to ensure that statistical power of the sex ratio point estimates is sufficient to address whether true deviations from normal conditions exist. It is not uncommon for published papers to report skewed sex ratios based on sample sizes far too small to result in environmentally meaningful conclusions.
- Determination of sex ratios is generally straight-forward in a laboratory environment where all (or a defined proportion of) animals from a particular experimental treatment of interest can be collected and examined. Under such conditions, determination of a male bias relative to normal is a simple matter of a statistical comparison between the treated and control groups.
- Determination of sex ratios in the field/wild can often be quite challenging as variables such as sampling gear used, or time and location of collection could bias samples toward one sex versus another. Additionally, often more difficult than ascertaining phenotypic male to female ratio is determining whether observations deviate from what would be considered normal for a particular species of interest. As discussed above (Key Event Description), the relative number of males normally expected will be taxa-dependent, and in some cases may also vary by region and/or environmental conditions. In cases where a male bias is being proposed for a population in the field, compelling scientific support for the “normal” sex ratio expected in the field and for the unbiased nature of the sampling should be made.

Taxonomic applicability:
Any sexually reproducing organism can theoretically experience a male-biased population, although the phenomenon certainly has not been demonstrated empirically in all species of potential concern.

References:
Abul-moneim, A, DP Coulter, CT Mahapatra and MS Sepulveda. 2015. Intersex in fishes and amphibians: Population implications, prevalance, mechanisms and molecular biomarkers. J Appl Toxicol 35:1228-1240.
Delbes, G, M Blázquez, JI Fernandino, P Grigorova, BF Hales, C Metcalfe, L. Navarro-Martín, L Parent, B Robairee, A Rwigemera, G Van Der Kraak, M Wade and V Marlatt. 2022. Effects of endocrine-disrupting chemicals on gonad development: Mechanistic insights from fish and mammals. Environ Res 204B, https://doi.org/10.1016/j.envres.2021.112040
Norris, DO and JA. Carr. 2020. Vertebrate Endocrinology, 6th Edition. Elsevier.